EC 1.8.98.6: formate:CoB-CoM heterodisulfide,ferredoxin reductase (BRENDA)
Reaction: 2 CO2 + 2 reduced ferredoxin [iron-sulfur] cluster +
Synonyms: HdrABC-VhuAUGD
BRENDA pathways: coenzyme M biosynthesis
MetaCyc pathways: coenzyme B/coenzyme M regeneration V (formate-dependent)

Protein:
- Methanococcus maripaludis [Costa 2013, Costa 2010]
- and strains Mm1264 and Mm1265, derivatives of strain S2 incorporating a poly-His-tag at the C-terminus of HdrB (1264) and at the C-terminus of FdhA (1265), respectively; Methanococcus maripaludis, Methanococcus maripaludis LL [Milton 2018]
- A0A1Y3GAE7 (CoB-CoM heterodisulfide reductase subunit E; isolated from a hypersaline soda lake); Methanonatronarchaeum thermophilum, Methanonatronarchaeum thermophilum AMET1 [Steiniger 2022]

Natural substrates and products:
- 2 formate + 2 oxidized ferredoxin [iron-sulfur] cluster + CoM-S-S-CoB -> 2 CO2 + 2 reduced ferredoxin [iron-sulfur] cluster + CoB + CoM + 2 H+; Methanococcus maripaludis, Methanococcus maripaludis LL, Methanonatronarchaeum thermophilum, Methanonatronarchaeum thermophilum AMET1 [Milton 2018, Steiniger 2022]
- CO2 + reduced ferredoxin [iron-sulfur] cluster + CoB + CoM + H+ -> formate + oxidized ferredoxin [iron-sulfur] cluster + CoM-S-S-CoB; Methanococcus maripaludis [Costa 2013, Costa 2010]

Substrates and products:
- in Escherichia coli recombinantly expressed Clostridium pasteurianum ferredoxin is used as cosubstrate. The Fdh containing complexes show higher activity with formate compared to hydrogen. The non-FBEB reduction of Fd by Vhu (H2 oxidation) or Fdh (formate oxidation) is not kinetically dominant; Methanococcus maripaludis, Methanococcus maripaludis LL [Milton 2018]
- the protein complex consists of heterodisulfide reductase, formylmethanofuran dehydrogenase, F420-nonreducing hydrogenase, and formate dehydrogenase. Either H2 or formate can donate electrons to the heterodisulfide-H2 via F420-nonreducing hydrogenase or formate via formate dehydrogenase. When H2 is used as the electron donor for methanogenesis, electrons are transferred to heterodisulfide reductase via F420-nonreducing hydrogenase. Flavin-mediated electron bifurcation at heterodisulfide reductase A then results in reduction of the CoM-S-S-CoB heterodisulfide and a ferredoxin that is used by formylmethanofuran dehydrogenase for the first step in methanogenesis. When hydrogen is limiting or is replaced by formate, formate dehydrogenase is highly expressed and incorporates into the complex. When formate is used as the electron donor for methanogenesis, electrons are transferred to heterodisulfide reductase from formate via formate dehydrogenase; Methanococcus maripaludis [Costa 2010]
- 2 formate + 2 oxidized ferredoxin [iron-sulfur] cluster + CoM-S-S-CoB -> 2 CO2 + 2 reduced ferredoxin [iron-sulfur] cluster + CoB + CoM + 2 H+ (electron flow occurs from formate to CoM-S-S-CoB in the enzyme complex, while methanophenazine (MPhen) derivative is the potential electron carrier in the membranes of Methanonatronarchaeum thermophilum strain AMET1); Methanonatronarchaeum thermophilum, Methanonatronarchaeum thermophilum AMET1 [Steiniger 2022]

Cofactors:
- a methanophenazine-like cofactor functions as an electron carrier between the hydrogenase/formate dehydrogenase and the heterodisulfide reductase, cf. EC 1.8.98.1; Methanonatronarchaeum thermophilum [Steiniger 2022]
- FAD; Methanococcus maripaludis [Milton 2018]
- Fe-S center (two [4Fe-4S] clusters of the inserted ferredoxin (Fd) domain); Methanococcus maripaludis [Milton 2018]
- Ferredoxin; Methanococcus maripaludis, Methanonatronarchaeum thermophilum [Milton 2018, Steiniger 2022]

Metals and ions:
- at pH 7.5, the specific activity of HdrDE with 2 M potassium chloride is about 40% higher than with 2 M sodium chloride; Methanonatronarchaeum thermophilum [Steiniger 2022]
- KCl (activates HdrDE activity, best at 3 M KCl, about 50% activity at 2 and 4 M KCl. Formate oxidation by FdhGHI is slightly lower with 2 M KCl instead of NaCl); Methanonatronarchaeum thermophilum [Steiniger 2022]
- NaCl (activates FdhGHI activity, best at 2 M, formate oxidation is slightly lower with 2 M KCl instead of NaCl); Methanonatronarchaeum thermophilum [Steiniger 2022]

Activators (+):
- high concentrations of phosphate buffer are required for optimal FBEB activities in vitro, which because they promote hydrophobic protein-protein interactions between the inserted Fd domain on HdrA and Fd; Methanococcus maripaludis [Milton 2018]

Inhibitors (-):
- no inhibition of HdrDE and FdhGHI by diphenyleneiodonium chloride; Methanonatronarchaeum thermophilum [Steiniger 2022]
- the FBEB specific activity is slightly reduced when 1.6 M phosphate is replaced with 1.5 M phosphate buffer and 100 mM MOPS, although a similar activity is observed in 1.5 M ammonium sulfate and 100 mM MOPS. The FBEB specific activity is significantly reduced in 1.6 M MOPS; Methanococcus maripaludis [Milton 2018]
- NaCl; Methanonatronarchaeum thermophilum [Steiniger 2022]

Specific activity:
- thiol production from the reduction in CoM-S-SCoB with formate as electron donor is also measured with a rate of 369 nmol/mg/min under an N2 atmosphere; Methanonatronarchaeum thermophilum [Steiniger 2022]
- 10.7 µmol/min/mg (CoM-S-S-CoB reduction with methyl viologen as artificial electron donor by HdrDE, membrane fraction, pH 7.5, temperature not specified in the publication, at 2 M KCl); Methanonatronarchaeum thermophilum [Steiniger 2022]
- 3.3 µmol/min/mg (CoM-S-S-CoB reduction with methyl viologen as artificial electron donor by HdrDE, membrane fraction, pH 8.5, temperature not specified in the publication, at 2 M KCl); Methanonatronarchaeum thermophilum [Steiniger 2022]
- 36 µmol/min/mg (FBEB activity in presence of phosphate, pH 7.0, 30°C); Methanococcus maripaludis [Milton 2018]
- 5.9 µmol/min/mg (FdhGHI activity on formate with methyl viologen as artificial electron acceptor, membrane fraction, pH 9.5, temperature not specified in the publication, at 2 M NaCl); Methanonatronarchaeum thermophilum [Steiniger 2022]

Function:
- when grown on formate as its sole electron donor, Methanococcus maripaludis assembles three Hdr complexes employing two Vhu domains [(Vhu)2Hdr complex], two Fdh domains [(Fdh)2Hdr complex], or one Vhu and one Fdh domain forming a heterocomplex (Fdh/Vhu/Hdr complex). Protein-protein interaction/docking analysis and modeling, usage of the crystal structure of the analogous MvhHdr complex from Methanothermococcus thermolithotrophicus (PDB ID 5ODC) as template, enzyme complex structures comparisons, overview; Methanococcus maripaludis [Milton 2018]
- metabolism (heterodisulfide reductase plays a central role in the methanogenesis cycle of Methanococcus maripaludis. In methanogens without cytochromes, the initial endergonic reduction of CO2 to formylmethanofuran with H2-derived electrons is coupled to the exergonic reduction of a heterodisulfide of coenzymes B and M by flavin-based electron bifurcation (FBEB). Methanococcus maripaludis employs three functional heterodisulfide reductase complexes for FBEB using hydrogen and formate. In Methanococcus maripaludis, FBEB is performed by a heterodisulfide reductase (Hdr) enzyme complex that involves hydrogenase (Vhu), although formate dehydrogenase (Fdh) has been proposed as an alternative to Vhu); Methanococcus maripaludis [Milton 2018]
- metabolism (the oxidation of formate is catalyzed by a membrane-bound formate dehydrogenase (FdhGHI), whereas the oxidation of H2 takes place via a membrane-bound hydrogenase (VhoGAC). Based on this, the electrons fed into the anaerobic respiratory chain by FdhGHI and VhoGAC are subsequently used by a membrane-bound heterodisulfide reductase (HdrDE) to reduce the heterodisulfide (CoM-S-S-CoB), which is the terminal electron acceptor of this system, overview. Three energy-conserving, membrane-bound electron transport systems are known in methanogens: (a) H2: CoMS-S-CoB oxidoreductase (EC 1.8.98.5), (b) coenzyme F420H2: CoMS-S-CoB oxidoreductase (EC 1.8.98.4), and (c) reduced ferredoxin:CoM-S-S-CoB oxidoreductase (EC 1.8.7.3)); Methanonatronarchaeum thermophilum [Steiniger 2022]
- physiological function (the energy conservation of Methanonatronarchaeum thermophilum is dependent on a respiratory chain consisting of a hydrogenase (VhoGAC, EC 1.8.98.5), a formate dehydrogenase (FdhGHI, EC 1.8.98.6), and a heterodisulfide reductase (HdrDE) that are well adapted to the harsh physicochemical conditions in the natural habitat. Methanogen Methanonatronarchaeum thermophilum is an extremely haloalkaliphilic and moderately thermophilic archaeon. A methanophenazine-like cofactor might function as an electron carrier between the hydrogenase/formate dehydrogenase and the heterodisulfide reductase. A methanophenazine-like cofactor functions as an electron carrier between the hydrogenase/formate dehydrogenase and the heterodisulfide reductase, cf. EC 1.8.98.1. The electrons fed into the anaerobic respiratory chain by FdhGHI and VhoGAC are subsequently used by a membrane-bound heterodisulfide reductase (HdrDE) to reduce the heterodisulfide (CoM-S-S-CoB), which is the terminal electron acceptor of this system); Methanonatronarchaeum thermophilum [Steiniger 2022]

Localisation:
- cytoplasm; Methanococcus maripaludis [Costa 2013]
- membrane (the catalytic subunit of heterodisulfide reductase (HdrD) is located at the cytoplasmic side of the cytoplasmic membrane. The oxidation of formate is catalyzed by a membrane-bound formate dehydrogenase (FdhGHI)); Methanonatronarchaeum thermophilum [Steiniger 2022]

Source tissue:
- cell culture (Methanonatronarchaeum thermophilum strain AMET1 is able to grow on all tested substrates (methanol, trimethylamine (TMA), dimethylamine (DMA), monomethylamine (MMA)) in combination with formate or molecular hydrogen. Growth parameter during methanogenesis from methylated C1-compounds and formate, overview); Methanonatronarchaeum thermophilum [Steiniger 2022]

Subunits:
- three Hdr complexes employing two Vhu domains [(Vhu)2Hdr complex], two Fdh domains [(Fdh)2Hdr complex], or one Vhu and one Fdh domain forming a heterocomplex (Fdh/Vhu/Hdr complex); Methanococcus maripaludis [Milton 2018]

Molecular weight:
- 500000 Da (gel filtration); Methanococcus maripaludis [Costa 2013]

pH optimum:
- 7 (assay at); Methanococcus maripaludis [Milton 2018]
- 7.5 (HdrDE activity); Methanonatronarchaeum thermophilum [Steiniger 2022]
- 9.5 (VhoGAC activity); Methanonatronarchaeum thermophilum [Steiniger 2022]

pH range:
- 6.5-10.5 (enzyme activity range, profile overview); Methanonatronarchaeum thermophilum [Steiniger 2022]

Temperature optimum:
- 30 °C (assay at); Methanococcus maripaludis [Milton 2018]

Cloning:
- recombinant expression of His-tagged enzyme complex components, Fdh, Vhu, and Hdr in Escherichia coli; Methanococcus maripaludis [Milton 2018]

Purification:
- Ni2+ resin column chromatography; Methanococcus maripaludis [Costa 2010]
- nickel affinity column chromatography and Hiprep 16-60 Sephacryl S300HR gel filtration; Methanococcus maripaludis [Costa 2013]
- recombinant His-tagged enzyme complex components, Fdh, Vhu, and Hdr from Escherichia coli by nickel affinity chromatography; Methanococcus maripaludis [Milton 2018]

Names used:
- see also EC 1.8.98.5; Methanococcus maripaludis, Methanonatronarchaeum thermophilum [Milton 2018, Steiniger 2022]
- FDH; Methanococcus maripaludis [Milton 2018]
- FdhGHI; Methanonatronarchaeum thermophilum [Steiniger 2022]
- formate-driven FBEB; Methanococcus maripaludis [Milton 2018]
- formate: CoMS-S-CoB oxidoreductase; Methanonatronarchaeum thermophilum [Steiniger 2022]
- HdrABC-VhuAUGD; Methanococcus maripaludis [Costa 2013]
- HdrDE; Methanonatronarchaeum thermophilum [Steiniger 2022]
- HdrDE-FdhGHI; Methanonatronarchaeum thermophilum [Steiniger 2022]
- heterodisulfide reductase; Methanonatronarchaeum thermophilum [Steiniger 2022]
- heterodisulfide reductase complex; Methanococcus maripaludis [Milton 2018]

References:
[Costa 2013] Costa, K.; Lie, T.; Xia, Q.; Leigh, J. VhuD facilitates electron flow from H2 or formate to heterodisulfide reductase in Methanococcus maripaludis (2013), J. Bacteriol., 195, 5160-5165 .
[Costa 2010] Costa, K.; Wong, P.; Wang, T.; Lie, T.; Dodsworth, J.; Swanson, I.; Burn, J.; Hackett, M.; Leigh, J. Protein complexing in a methanogen suggests electron bifurcation and electron delivery from formate to heterodisulfide reductase (2010), Proc. Natl. Acad. Sci. USA, 107, 11050-11055 .
[Milton 2018] Milton, R.; Ruth, J.; Deutzmann, J.; Spormann, A. Methanococcus maripaludis employs three functional heterodisulfide reductase complexes for flavin-based electron bifurcation using hydrogen and formate (2018), Biochemistry, 57, 4848-4857 .
[Steiniger 2022] Steiniger, F.; Sorokin, D.; Deppenmeier, U. Process of energy conservation in the extremely haloalkaliphilic methyl-reducing methanogen Methanonatronarchaeum thermophilum (2022), FEBS J., 289, 549-563 .